A KEGG ortholog group

Name of this ortholog: L-glutamate oxidase
KEGG ortholog K29126
Symbol: lgoX
EC: 1.4.3.11
